microRNA: hsa-miR-361-5p
Species: Homo sapiens
Database: DIANA-TarBase

Experimentally supported targets (172):
AAK1 ACTN4 ACTR3 ADAR AHCTF1 AK6 APH1B ARCN1 ASCC3 ASNSD1 ATG4C ATL3 BACH1 C5orf15 C6orf120 CAST CCNYL1 CDK1 CHD9 CHMP1B COX7A2 CPD CPOX CSPP1 DDX3Y
DNAJC10 DOCK10 DPP4 DR1 DST EIF4A2 EIF5B EMP1 ENDOD1 ENTPD4 EPG5 ERRFI1 FASTKD2 FASTKD5 FBXO30 FERMT2 FHIP2A FKBP4 FMR1 FN1 FSIP2 FSTL1 GOLGA4 GOLGB1 GPR176
GPR63 H3-3B HAS2 HIPK2 HMGB2 HSP90AA1 HSPA8 IKZF5 IL13RA1 IQGAP1 ITGAV ITGB1 KDM3B KLHL8 KPNA5 LARP4B LARS1 LNP1 LPAR1 LRRC57 MCL1 MCOLN2 METTL21A METTL9 MID1IP1
MIER1 MINDY2 MMD MMP3 MSANTD3 MTCH1 MTDH MYCBP2 MYH9 MYNN NADK2 NAV2 NCKAP1 NDUFS5 NEDD4L NEK4 NF1 NFAT5 NFRKB NIPBL NOLC1 NRIP1 NUCKS1 NUFIP2 P4HA1
PCMTD2 PDIA6 PDLIM5 PHC3 PHF3 PLAGL1 PLK4 POGLUT3 PPFIBP1 PPIL1 PROSER1 PRP4K RAB21 RAB8B RAPGEF6 RAVER1 RBFOX2 RCAN1 REEP3 REST RIMOC1 RND3 RNF135 RNF19A RPS29
RPTOR SBNO1 SCFD1 SCRN1 SDCBP SEPTIN11 SERP1 SETD7 SH3BGRL2 SLC38A10 SLCO5A1 SLFN13 SMPD3 SPECC1L SPOPL SPPL2A SRRM2 STAG2 STC1 STC2 SYNE2 SYNE3 TGFBR1 TIFA TJP1
TMEM106B TMEM184B TNPO1 TNPO3 TNRC6B TPD52 TRAPPC8 TUFT1 TULP4 UBAP1 UNC50 VCL VEGFA VLDLR WAC WAPL WDFY3 ZFAND5 ZNF106 ZNF655 ZNF800 ZSCAN16
